Co-inhibition by BTLA

Organism: Homo sapiens
Source: Reactome R-HSA-9927353; GO: T cell costimulation (GO:0031295)

BTLA (B and T Lymphocyte Attenuator) is a co-inhibitory receptor that plays a crucial role in regulating immune responses, maintaining immune homeostasis, and preventing autoimmunity. BTLA interacts with its ligand, HVEM (Herpesvirus Entry Mediator), a member of the tumor necrosis factor receptor (TNFR) family. Upon engagement with HVEM, BTLA recruits the Src homology region 2 domain-containing phosphatases SHP-1 and SHP-2 to its cytoplasmic tail. These phosphatases dephosphorylate key signaling molecules downstream of the T cell receptor (TCR), effectively dampening TCR-mediated signaling and inhibiting T cell activation.
This signaling pathway is essential for modulating the immune response, particularly in maintaining peripheral tolerance and preventing the overactivation of T cells that can lead to autoimmune diseases. BTLA is expressed on various immune cells, including T cells, B cells, and dendritic cells, and it functions similarly to other immune checkpoint molecules like CTLA-4 and PD-1, but it has unique structural and functional properties.
BTLA's interaction with HVEM also influences the function of other immune cells. For instance, HVEM is expressed on many cell types, including T cells, B cells, and myeloid cells, and its interaction with BTLA can modulate the immune response in a context-dependent manner. This complex interplay is crucial for fine-tuning immune responses and ensuring that immune activation is appropriately regulated.
References, PMID: 17145304, 12796776

Parent pathway: Costimulation by the CD28 family

Steps in order:

Step 1. BTLA interacts with HVEM
TNFRSF14 + BTLA => BTLA-HVEM complex
Location: plasma membrane
The B and T lymphocyte attenuator (BTLA) is a co-inhibitory receptor belonging to the CD28 superfamily, alongside CTLA-4 and PD-1. Unlike other members of the CD28 family, BTLA possesses an extracellular Ig C-like domain rather than a V-like domain. Its ligand, the Herpesvirus entry mediator (HVEM), represents the first known example of a functional interaction between a TNF receptor (TNFR) family member and an Ig superfamily member. The binding of HVEM to BTLA delivers an inhibitory signal to T cells, playing a crucial role in regulating immune responses and maintaining immune homeostasis (Murphy et al. 2006).
Where:
  BTLA-HVEM complex = complex of TNFRSF14, BTLA
References, PMID: 16932752, 15568026
Next: step 2

Step 2. HVEM induses BTLA phosphorylation
BTLA-HVEM complex [plasma membrane] + 3 ATP [cytosol] => 3 ADP [cytosol] + p-BTLA-HVEM complex [plasma membrane]
Enzyme or catalyst: unknown kinase [cytosol], protein tyrosine kinase activity (EC 2.7.10.2)
Binding of HVEM to BTLA induces tyrosine phosphorylation of BTLA on three cytoplasmic tyrosines. The phosphorylated tyrosine Y274 and 299 ( Y257 and 282 in human BTLA) associate with tyrosine phosphatase SHP2 and down regulate proximal TCR signalling. Phosphorylated Y245 (Y226 in human BTLA) in BTLA associates with growth receptor bound 2 (GRB2) (Murphy et al. 2006).
Where:
  p-BTLA-HVEM complex = complex of TNFRSF14, Phosphorylated BTLA
  Phosphorylated BTLA: with O4'-phospho-L-tyrosine at 226, O4'-phospho-L-tyrosine at 257, O4'-phospho-L-tyrosine at 282
References, PMID: 12796776
Next: step 4, step 3

Step 3. SHP-1 and SHP-2 bind pBTLA
SHP1,SHP2 [cytosol] + p-BTLA-HVEM complex [plasma membrane] => SHP-1/SHP-2:pBTLA:HVEM [plasma membrane]
Upon BTLA activation, its phosphorylated tyrosine residues facilitate the recruitment of SH2-domain-containing phosphatases, SHP-1 and SHP-2. While the specific targets of these phosphatases in BTLA signaling are not well-defined, they are thought to play a role in dephosphorylating signaling intermediates downstream of antigen receptors in lymphocytes or potentially modulate the PI3K-AKT pathway, impacting cell survival and immune response (Watanabe et al. 2003).
Where:
  SHP1,SHP2 = any of PTPN6, PTPN11
  SHP-1/SHP-2:pBTLA:HVEM = complex of SHP1,SHP2, p-BTLA-HVEM complex
References, PMID: 12796776, 16932752

Step 4. Grb2 binds pBTLA
GRB2-1 [cytosol] + p-BTLA-HVEM complex [plasma membrane] => GRB2:pBTLA:HVEM [plasma membrane]
The sequence around Y226 in the BTLA cytoplasmic domain is a predicted recruitment site for Grb2. Despite the prediction there is no direct evidence of protein recruitment to this tyrosine motif.
Where:
  GRB2:pBTLA:HVEM = complex of GRB2-1, p-BTLA-HVEM complex
References, PMID: 12796776, 16932752

Members (5): BTLA, GRB2, PTPN11, PTPN6, TNFRSF14